Reaction: H2O + CDPglycerol <-> CMP + sn-Glycerol 3-phosphate (SABIO-RK)
Pathways: Glycerophospholipid metabolism
KEGG Reaction: R00855
MetaNetX Reaction: MNXR147081
Rhea Reaction: 21693
MetaCyc Reaction: CDP-GLYCEROL-PYROPHOSPHATASE-RXN

Rattus norvegicus: CDP-glycerol diphosphatase (EC 3.6.1.16), Adprm (Q5M886). Source: Mn2+-dependent ADP-ribose/CDP-alcohol pyrophosphatase: a novel metallophosphoesterase family preferentially expressed in rodent immune cells (PMID 18352857).
  H2O + CDPglycerol => sn-Glycerol 3-phosphate + CMP; tissue liver; activated by Mn2+; rate law Michaelis-Menten; recombinant; pH 7.5, 37 °C; concentration(Mn2+) 0.0001 M, concentration(CDPglycerol) 0 to 0.0063 M, Km(CDPglycerol) 0.000304 ± 5.9e-05 M, kcat 28.1 ± 1.4 s^-1, kcat/Km(CDPglycerol) 9.24e+04 M^-1 s^-1
  CDPglycerol + H2O => sn-Glycerol 3-phosphate + CMP; tissue liver; activated by Mn2+; rate law Michaelis-Menten; recombinant; pH 7.5, 37 °C; concentration(Mn2+) 0 to 0.0001 M, kcat 17.5 s^-1, Km(Mn2+) 1e-06 to 4e-06 M, concentration(CDPglycerol) 0.0005 M